Candidate Homo sapiens genes, from OCR of the figure and alias matching: LRP5, LRP6, APC
Candidate Mus musculus genes, from OCR of the figure and alias matching: Lrp5, Lrp6, Apc, pr

Caption: A) In the absence of the ligand, cytosolic β-catenin is continuosly phosphorilated by the «destruction complex». This phosphorilation targets β-catenin to proteasomal (PR) degradation.B) After binding of Wnt to Frizzled and LRP5/6, GSK3 and CK1 phosphorilate LRP5/6, which in turn recruits axin. The ultimate consequence is the dissociation of the «destruction complex» and accumulation of unphosphorilated β-catenin on the cytosol which is translocated to the nucleus and activates the transcription of target genes.C) One of the mechanisms by which the Wnt pathway is constitutively activated in cancer cells is the presence of an activating somatic mutation on CTNNB1 gene. As a result of an abnormal phosphorilation site, the mutant β-catenin is no longer phosphorilated by the «destruction complex», being accumulated at the cytosol and translocated to the nucleus, where it activates the trancription of target genes.
Paper: GENETICS AND EPIGENETICS OF ADRENOCORTICAL TUMORS. Antonio M. Lerario, et al. Mol Cell Endocrinol. ;386(0):67-84. PMC3943605, F4
Pathway figure: GENETICS AND EPIGENETICS OF ADRENOCORTICAL TUMORS
